hdac4 (ZFIN:ZDB-GENE-061013-95)
Organism: Danio rerio
Type: Gene Ontology causal activity model

Annotated activities:
- hdac4 acts causally upstream of or within regulation of neural crest formation [PMID 22676467]
- hdac4 acts causally upstream of or within embryonic cranial skeleton morphogenesis [PMID 22676467]
- hdac4 acts causally upstream of or within neural crest cell migration [PMID 22676467]